Neutrophil cytosol factor 4 (gene NCF4, UniProt Q15080, HMDBP01615, locus 22q13.1); also called NCF-4, Neutrophil NADPH oxidase factor 4, SH3 and PX domain-containing protein 4, p40-phox, p40phox

Organism: Homo sapiens
Type: enzyme
Location: Cytoplasm
General function: Involved in protein binding
Specific function: Component of the NADPH-oxidase, a multicomponent enzyme system responsible for the oxidative burst in which electrons are transported from NADPH to molecular oxygen, generating reactive oxidant intermediates. It may be important for the assembly and/or activation of the NADPH-oxidase complex
Domains: PX (PF00787), SH3_1 (PF00018), PB1 (PF00564)

Associated metabolites
NADPH

Gene Ontology
Function: lipid binding; phospholipid binding; phosphoinositide binding; binding; protein binding
Process: cell communication; cellular process

References
PMID 15489334, PMID 10591208, PMID 15461802, PMID 12887891, PMID 8280052, PMID 8839867, PMID 10437784, PMID 9804763, PMID 11684018, PMID 15657040